Isopentenyl diphosphate biosynthesis via DXP pathway in Burkholderia cenocepacia (strain ATCC BAA-245 / DSM 16553 / LMG 16656 / NCTC 13227 / J2315 / CF5610) (Burkholderia cepacia (strain J2315))

Class: Isoprenoid biosynthesis

Sub-pathway: isopentenyl diphosphate from 1-deoxy-D-xylulose 5-phosphate
Step 1 of 6: 1-deoxy-D-xylulose 5-phosphate reductoisomerase, gene dxr (BceJ2315_20470), UniProt B4ECM5, EC 1.1.1.267
  1-deoxy-D-xylulose 5-phosphate + NADPH + H(+) => 2-C-methyl-D-erythritol 4-phosphate + NADP(+) [RHEA:13717]
  Cofactors: Mg(2+), Mn(2+)
  Evidence for the pathway: by sequence model
Step 2 of 6: 2-C-methyl-D-erythritol 4-phosphate cytidylyltransferase, gene ispD (BceJ2315_19790), UniProt B4EC23, EC 2.7.7.60
  2-C-methyl-D-erythritol 4-phosphate + CTP + H(+) = 4-CDP-2-C-methyl-D-erythritol + diphosphate [RHEA:13429]
  Function: Catalyzes the formation of 4-diphosphocytidyl-2-C-methyl-D-erythritol from CTP and 2-C-methyl-D-erythritol 4-phosphate (MEP).
  Evidence for the pathway: by sequence model
Step 3 of 6: 4-diphosphocytidyl-2-C-methyl-D-erythritol kinase, gene ispE (BceJ2315_07940), UniProt B4EAR4, EC 2.7.1.148
  4-CDP-2-C-methyl-D-erythritol + ATP = 4-CDP-2-C-methyl-D-erythritol 2-phosphate + ADP + H(+) [RHEA:18437]
  Evidence for the pathway: by sequence model
Step 4 of 6: 2-C-methyl-D-erythritol 2,4-cyclodiphosphate synthase, gene ispF (BceJ2315_19780), UniProt B4EC22, EC 4.6.1.12
  4-CDP-2-C-methyl-D-erythritol 2-phosphate = 2-C-methyl-D-erythritol 2,4-cyclic diphosphate + CMP [RHEA:23864]
  Cofactors: a divalent metal cation
  Function: Involved in the biosynthesis of isopentenyl diphosphate (IPP) and dimethylallyl diphosphate (DMAPP), two major building blocks of isoprenoid compounds. Catalyzes the conversion of 4-diphosphocytidyl-2-C-methyl-D-erythritol 2-phosphate (CDP-ME2P) to 2-C-methyl-D-erythritol 2,4-cyclodiphosphate (ME-CPP) with a corresponding release of cytidine 5-monophosphate (CMP).
  Evidence for the pathway: by sequence model
Step 5 of 6: 4-hydroxy-3-methylbut-2-en-1-yl diphosphate synthase (flavodoxin), gene ispG (BceJ2315_18470), UniProt B4EAW9, EC 1.17.7.3
  (2E)-4-hydroxy-3-methylbut-2-enyl diphosphate + oxidized [flavodoxin] + H2O + 2 H(+) = 2-C-methyl-D-erythritol 2,4-cyclic diphosphate + reduced [flavodoxin] [RHEA:43604]
  Cofactors: [4Fe-4S] cluster
  Evidence for the pathway: by sequence model
